RPA2: pathway-derived functional interactions
Reactome functional interaction network. Organism: Homo sapiens.

- RPA2 acts on [activation, same complex, shared input] FAAP100, FANCA, FANCB, FANCC, FANCD2, FANCE, FANCF, FANCG, FANCI, FANCL, HSF1, MCM2, NBN, POLA1, POLA2, PRIM1, PRIM2, UBE2T.
- RPA2 acts on [activation] HES1, MDM2, POLE, POLE2, POLE3, POLE4.
- RPA2 acts on [catalysis, same complex, shared input] HUS1, ISG15, RAD1, RAD9A, RAD9B.
- RPA2 acts on [catalysis, shared input] UBA7.
- RPA2 acts on [catalysis] TP53.
- RPA2 acts on and is acted on by [activation, catalysis, same complex, shared input] RPS27A, UBA52, UBB, UBC.
- RPA2 acts on and is inhibited (-) by [activation, inhibition] HSBP1.
- RPA2 is acted on by [activation] MND1, PCLAF, PSMC3IP, RAD51C, TEX15, YWHAZ.
- RPA2 is acted on by [catalysis, same complex, shared input] ERCC1, ERCC4, EXO1, LIG1, PCNA, POLD1, POLD2, POLD3, POLD4.
- RPA2 is acted on by [catalysis, shared input] MLH1, MSH2, MSH3, MSH6, PMS2.
- RPA2 is acted on by [catalysis] LIG3, PPP4C, PPP4R2, XRCC1.
- RPA2 is acted on by [expression control] YY1.
- RPA2 is functionally linked, without direction, to [same complex, shared input] ACD, APEX1, AQR, ATM, ATR, ATRIP, BARD1, BLM, BRCA1, BRCA2, BRIP1, CCNH, CDC45, CDC6, CDC7, CDK2, CDK4, CDK7, CENPS, CENPX, CEP164, CHD1L, CHEK1, CLSPN, CUL4A, CUL4B, DBF4, DDB1, DDB2, DMC1, DNA2, DTL, ERCC2, ERCC3, ERCC5, ERCC6, ERCC8, FAAP20, FAAP24, FANCM, FEN1, GTF2H1, GTF2H2, GTF2H3, GTF2H4, GTF2H5, H2AX, H3-4, H4C1, ISY1, KAT5, MAD2L2, MCM10, MCM3, MCM4, MCM5, MCM6, MCM7, MCM8, MNAT1, MRE11, MSH4, MSH5, NPLOC4, ORC1, ORC2, ORC3, ORC4, ORC5, ORC6, PARP1, POLH, POLI, POLK, POLR2A, POLR2B, POLR2C, POLR2D, POLR2E, POLR2F, POLR2G, POLR2H, POLR2I, POLR2J, POLR2K, POLR2L, POT1, PPIE, PRPF19, RAD17, RAD18, RAD50, RAD51, RAD52, RBBP8, RBX1, REV1, REV3L, RFC1, RFC2, RFC3, RFC4, RFC5, RHNO1, RMI1, RMI2, RPA1, SMARCAL1, SPRTN, TCEA1, TERF1, TERF2, TERF2IP, TIMELESS, TINF2, TIPIN, TOP3A, TOPBP1, TRIM25, UBE2B, UBE2L6, UFD1, USP1, USP10, USP43, USP7, UVSSA, VCP, WDR48, WRN, XAB2, XPA, ZNF830.
- RPA2 is functionally linked, without direction, to [same complex] RPA3, RPA4.
- RPA2 is functionally linked, without direction, to [shared input] MLH3, POLB, SEM1.
- RPA2 is inhibited by (-) [inhibition] RCHY1.